GSTZ1
Organism: Homo sapiens
Identifier: O43708
Protein name: Maleylacetoacetate isomerase

Regulation collected from pathway and interaction resources:
FOXP3 (Forkhead box protein P3) regulates transcription of GSTZ1 [HTRIdb; PMID 20554955]
hsa-miR-368;hsa-miR-376c targets the mRNA of GSTZ1 [miRTarBase; PMID 32357971]
Binding partners, no direction known: ABL1 [DOMINO, SPIKE; PMID 17474147]; FYN [DOMINO, SPIKE; PMID 17474147]; GSTZ1 [HPRD, IntAct; PMID 16189514, 25416956, 32296183]; NCK1 [DOMINO, SPIKE; PMID 17474147]

Intercellular roles and location: intracellular